Ortholog: salbostatin 6'-phosphate phosphatase
KEGG ortholog K20440
Symbol: salE
EC: 3.1.3.-

## Reactions catalysed
Salbostatin 6'-phosphate + H2O <=> Salbostatin + Orthophosphate (R11251)

## Pathways
Acarbose and validamycin biosynthesis (map00525)
Biosynthesis of secondary metabolites (map01110)

## Cross-references
COG: COG1877
